EC 3.1.4.16: 2',3'-cyclic-nucleotide 2'-phosphodiesterase

Reaction catalysed:
- a nucleoside 2',3'-cyclic phosphate + H2O = a nucleoside 3'-phosphate + H(+)
Comments:
- Also hydrolyzes 3'-nucleoside monophosphates and bis-4-nitrophenyl phosphate, but not 3'-deoxynucleotides.
- Similar reactions are carried out by EC 4.6.1.18 and EC 4.6.1.24.
Class: Hydrolases (EC 3.-.-.-) > Acting on ester bonds (EC 3.1.-.-) > Phosphoric diester hydrolases (EC 3.1.4.-)
Rhea reactions: a nucleoside 2',3'-cyclic phosphate + H2O = a nucleoside 3'-phosphate + H(+) (RHEA:19621); 2',3'-cyclophospho-GMP + H2O = 3'-GMP + H(+) (RHEA:27858); 2',3'-cyclophospho-UMP + H2O = 3'-UMP + H(+) (RHEA:27878); 2',3'-cyclophospho-CMP + H2O = 3'-CMP + H(+) (RHEA:27882); 2',3'-cyclophospho-AMP + H2O = 3'-AMP + H(+) (RHEA:27886)
Cofactors recorded on its proteins: a divalent metal cation (5), Fe(3+) (3), Mn(2+) (3), Fe(2+) (2), Co(2+) (1)

Swiss-Prot proteins (9 in 8 organisms):
- Bacillus subtilis (strain 168): yfkN (O34313), ymdB (O31775)
- Deinococcus radiodurans (strain ATCC 13939 / DSM 20539 / JCM 16871 / CCUG 27074 / LMG 4051 / NBRC 15346 / NCIMB 9279 / VKM B-1422 / R1): DR_1281 (Q9RUV0)
- Escherichia coli (strain K12): cpdB (P08331)
- Haemophilus influenzae (strain ATCC 51907 / DSM 11121 / KW20 / Rd): cpdB (P44764)
- Mycobacterium tuberculosis (strain ATCC 25618 / H37Rv): Rv0805 (P9WP65)
- Mycobacterium tuberculosis (strain CDC 1551 / Oshkosh): icc (P9WP64)
- Salmonella typhimurium (strain LT2 / SGSC1412 / ATCC 700720): cpdB (P26265)
- Yersinia enterocolitica: cpdB (P53052)
